Reaction class: C1c-C2c:*-*:C6a+N1b+R-C6a+N2b+R; N1b-N2b:*-*:C1c+O1b-C2c+O1b
KEGG reaction class RC01247 (atom-type changes at the reaction centre, the different atoms and the matched atoms)

[Substrate-product pairs]
N-Hydroxy-amino acid / 2-Oxoacid oxime

[Reactions]
N-Hydroxy-amino acid + Acceptor <=> 2-Oxoacid oxime + Reduced acceptor (R04947)
